hsa-miR-1273g-3p
Homo sapiens, miRTarBase

Content: experimentally tested microRNA to target interactions; genes are those of the organism named

Repressed targets with strong evidence (1):
- PTEN (phosphatase and tensin homolog): Flow, Immunofluorescence, In situ hybridization, Luciferase reporter assay, qRT-PCR, Western blot; PMID 27423040

Weak evidence from HITS-CLIP, PMID 19536157 (28):
- ALDH5A1 (aldehyde dehydrogenase 5 family member A1)
- CAMK2G (calcium/calmodulin dependent protein kinase II gamma)
- CHST4 (carbohydrate sulfotransferase 4)
- CYP1B1 (cytochrome P450 family 1 subfamily B member 1)
- EPRS1 (glutamyl-prolyl-tRNA synthetase 1)
- FAXC (failed axon connections homolog, metaxin like GST domain containing)
- HINFP (histone H4 transcription factor)
- HP1BP3 (heterochromatin protein 1 binding protein 3)
- KANSL3 (KAT8 regulatory NSL complex subunit 3)
- KRTAP21-2 (keratin associated protein 21-2)
- LAIR1 (leukocyte associated immunoglobulin like receptor 1)
- MSX2 (msh homeobox 2)
- MTHFD1L (methylenetetrahydrofolate dehydrogenase (NADP+ dependent) 1 like)
- MUC21 (mucin 21, cell surface associated)
- NPAS1 (neuronal PAS domain protein 1)
- NUDT16 (nudix hydrolase 16)
- NUP93 (nucleoporin 93)
- PCLAF (PCNA clamp associated factor)
- PGK1 (phosphoglycerate kinase 1)
- PHF12 (PHD finger protein 12)
- PKNOX1 (PBX/knotted 1 homeobox 1)
- PNMA8B (PNMA family member 8B)
- RPTN (repetin)
- SRCIN1 (SRC kinase signaling inhibitor 1)
- SVOP (SV2 related protein)
- THOC5 (THO complex subunit 5)
- ZNF419 (zinc finger protein 419)
- ZNF490 (zinc finger protein 490)

Weak evidence from HITS-CLIP, PMID 23313552 (63):
NUP35 ZNF749 CFAP97D1 ATL2 ZYG11A ZNF101 C3 TIPIN ATP13A4 HMX3 DNAJB4 MYPN MRI1 WNK1 SIX4 CD28 CCDC80 CACNG8 RPS19 GINM1 SNRPD1 FAM234B PPIL4 SETD1A C5AR2
TNFRSF13C OCIAD1 RBM23 PPIL6 IFIT3 LRIF1 DNA2 ALDH1B1 STK4 MCF2L2 CHST6 H2AC11 MPLKIP TVP23C ZNF383 GLG1 BKGD RBM12B MRPS21 ZNF117 IRAK1BP1 UBXN2A ITPRIPL2 DOCK7 AFF3
THOC2 STX4 TPGS1 CCDC38 PDK3 FAHD1 SCARF1 CLPX ASB16 EMC1 NLRP9 SRRD LRRC3C

Weak evidence from HITS-CLIP, PMID 23706177 (20):
DNAJC28, CA5B, XIAP, PSMD9, CD96, A1BG, PABPC1, LIX1L, TIMM10B, CEP20, CDNF, NF2, MDM2, SUSD5, ZNF292, TMCO1, SIAE, MIGA1, RPL12, TRIM68

Weak evidence from HITS-CLIP, PMID 23824327 (142):
NDUFC2 MYLK3 LIN9 NRXN3 TIMELESS PGM3 EIF4EBP2 DEFB105B KLLN ZNF695 ZNF286B CFAP263 SLC11A2 TRIM16L EPB41 CD209 CASS4 TRAPPC2 RNASEH2B CCDC141 REPS1 TACR2 OTUD7B ALG9 SLC35E2A
HSD17B12 ZNF234 CDC14B POU2F3 SC5D ZNF43 PRX POLA2 METTL8 CHAF1B ABCF3 ELOVL6 TAF13 LRTOMT DNAL1 POFUT4 UBXN11 SLC24A4 CKAP4 BBS5 RSRC1 FBXL20 HACE1 TTC39A ZNF286A
AMER3 ZNF610 S1PR2 ZDHHC24 TMED4 SMCR8 H2BC15 AHSA2P JAK3 ATAT1 ORAI2 ZFP69B GPR75 UGGT1 OLFML2A ZNF566 FUT1 CNBP SIGLEC9 ZC3H12B FRMD8 YIPF4 GK5 AVPR1A MELK
CCT4 MEX3A OCIAD2 NUP42 ALG14 DTX3L PLPP4 CSE1L CASTOR2 ACACB ABHD17B TACO1 ZNF275 RBM22 NEK9 CCNG1 CHEK1 ZNF557 KLHDC8A TBC1D24 ANKRD42 ZBTB8B MFSD2A VEGFC PTCHD3
VGLL3 ATG2A SLC16A4 MBD3 NOS1AP SLFN12L CYP1A2 DNAJC16 ARFIP2 SNRNP48 SH2B3 H2AC12 ZNF460 TIMM29 RNF115 SRPX2 MEIOC KIAA1210 GRAMD1B GOSR1 CLMP SEC63 ZNF556 RPL27A XKR4
TMEM145 ZNF652 REEP3 PDCL3 SLC25A16 PXMP4 GJD3 FFAR4 ATP8B3 UTP4 EHD4 TNFRSF13B TRAFD1 DEFB105A ENTPD1 POFUT2 OR51E2

Weak evidence from HITS-CLIP, PMID 24906430 (6):
ANGPT4, GMPR, LANCL3, SPRYD4, TANGO2, ZNF543

Weak evidence from HITS-CLIP, PMID 27418678 (17):
ABCB7, ATXN2, BASP1, C17orf75, COX6B1, FHL2, HSBP1, IKZF3, KLHL11, LETM1, OR7D2, SSBP2, TMEM184C, TRMT2B, UBC, ZNF417, ZNF730

Weak evidence from PAR-CLIP, PMID 20371350 (8):
CRKL, DMRT2, SURF6, BLTP3A, MYO1C, MIER3, PPP3CB, RABGEF1

Weak evidence from PAR-CLIP, PMID 21572407 (25):
BLOC1S4, DUSP28, FUT9, GABPB1, GON7, KIAA1958, NUP155, PDE12, PLEKHA3, PRRG4, PTGR3, PTK6, RAB3D, SERPING1, SLC71A3P, SMARCA5, SMU1, SSH3, SSTR2, TAF11, TFDP2, TIMM8A, UTP6, VWA7, ZNF766

Weak evidence from PAR-CLIP, PMID 22012620 (12):
- TXLNG (taxilin gamma)
- TRAF1 (TNF receptor associated factor 1)
- HEPHL1 (hephaestin like 1)
- ZNF138 (zinc finger protein 138)
- NOL9 (nucleolar protein 9)
- NOX5 (NADPH oxidase 5)
- MOGAT1 (monoacylglycerol O-acyltransferase 1)
- STX7 (syntaxin 7)
- ANKRD50 (ankyrin repeat domain 50)
- TBL1XR1 (TBL1X/Y related 1)
- TRPC5 (transient receptor potential cation channel subfamily C member 5)
- CD63 (CD63 molecule)

Weak evidence from PAR-CLIP, PMID 22100165 (2):
CDKL2, FAM163A

Weak evidence from PAR-CLIP, PMID 22291592 (4):
- TXNDC16 (thioredoxin domain containing 16)
- KIF18B (kinesin family member 18B)
- TAF8 (TATA-box binding protein associated factor 8)
- TMEM67 (transmembrane protein 67)

Weak evidence from PAR-CLIP, PMID 23446348 (36):
AGO3, ALDH9A1, AQR, C1orf50, CALCOCO2, CNKSR3, CREB1, CRISPLD2, CXorf38, DDX19B, DMKN, F2RL3, ISY1, KDELR1, KLHL27, MAML3, MED18, MINDY2, MIXL1, MRNIP, MYADM, NEK8, NIPAL1, PAICS, POLQ,
PRIM1, PRPF4, RAB11B, SDHAF1, SLC1A5, SLC25A15, STAR, TMEM151B, TRIM58, TSLIG2, WSB1

Weak evidence from PAR-CLIP, PMID 23592263 (15):
BMP3 TMEM120B RGS9BP KATNAL1 TMEM239 ZFAND2B VPS4A THBS1 LYRM4 RPRD2 SLC9A7 RILPL1 UBN2 AVL9 CAMK4

Weak evidence from PAR-CLIP, PMID 26701625 (21):
- ATP6V0E1 (ATPase H+ transporting V0 subunit e1)
- C11orf98 (chromosome 11 open reading frame 98)
- CRP (C-reactive protein)
- DCPS (decapping enzyme, scavenger)
- ENPP1 (ectonucleotide pyrophosphatase/phosphodiesterase 1)
- HCAR1 (hydroxycarboxylic acid receptor 1)
- MTX3 (metaxin 3)
- PCNP (PEST proteolytic signal containing nuclear protein)
- PRR12 (proline rich 12)
- PSMG4 (proteasome assembly chaperone 4)
- RAD51L3-RFFL (RAD51L3-RFFL readthrough)
- REPIN1 (replication initiator 1)
- RFFL (ring finger and FYVE like domain containing E3 ubiquitin protein ligase)
- SEPHS1 (selenophosphate synthetase 1)
- SLC7A5 (solute carrier family 7 member 5)
- SLX4 (SLX4 structure-specific endonuclease subunit)
- TNFRSF10A (TNF receptor superfamily member 10a)
- ZC3H7B (zinc finger CCCH-type containing 7B)
- ZNF221 (zinc finger protein 221)
- ZNF835 (zinc finger protein 835)
- ZSCAN22 (zinc finger and SCAN domain containing 22)

Weak evidence from PAR-CLIP, PMID 27292025 (107):
- ALDOA (aldolase, fructose-bisphosphate A)
- APOC3 (apolipoprotein C3)
- AQP6 (aquaporin 6)
- ARL10 (ARF like GTPase 10)
- ARL5A (ARF like GTPase 5A)
- ARPP19 (cAMP regulated phosphoprotein 19)
- BTLA (B and T lymphocyte associated)
- C6orf141 (chromosome 6 open reading frame 141)
- CA6 (carbonic anhydrase 6)
- CAD (carbamoyl-phosphate synthetase 2, aspartate transcarbamylase, and dihydroorotase)
- CBFA2T2 (CBFA2/RUNX1 partner transcriptional co-repressor 2)
- CCDC8 (coiled-coil domain containing 8 subunit of 3M complex)
- CCL16 (C-C motif chemokine ligand 16)
- CEP104 (centrosomal protein 104)
- CERT1 (ceramide transporter 1)
- CHP1 (calcineurin like EF-hand protein 1)
- COL9A2 (collagen type IX alpha 2 chain)
- COLCA1 (colorectal cancer associated 1)
- CYP4F3 (cytochrome P450 family 4 subfamily F member 3)
- DDX52 (DExD-box helicase 52)
- DSEL (dermatan sulfate epimerase like)
- EEF2K (eukaryotic elongation factor 2 kinase)
- EIF5A2 (eukaryotic translation initiation factor 5A2)
- EVC (EvC ciliary complex subunit 1)
- FAM241A (family with sequence similarity 241 member A)
- FAM27E2 (family with sequence similarity 27 member E2)
- FBXO47 (F-box protein 47)
- FCRL2 (Fc receptor like 2)
- FOXL2NB (FOXL2 neighbor)
- FUS (FUS DNA/RNA binding protein)
- GABPB2 (GA binding protein transcription factor subunit beta 2)
- GAN (gigaxonin)
- GJC1 (gap junction protein gamma 1)
- GLB1L3 (galactosidase beta 1 like 3)
- GNL3L (G protein nucleolar 3 like)
- GNS (glucosamine (N-acetyl)-6-sulfatase)
- HAUS3 (HAUS augmin like complex subunit 3)
- HTR5A-AS1 (HTR5A antisense RNA 1)
- IFNLR1 (interferon lambda receptor 1)
- IFT54 (intraflagellar transport 54)
- IMP4 (IMP U3 small nucleolar ribonucleoprotein 4)
- IMPACT (impact RWD domain protein)
- KCNN3 (potassium calcium-activated channel subfamily N member 3)
- KIF3A (kinesin family member 3A)
- KIF5B (kinesin family member 5B)
- KLF10 (KLF transcription factor 10)
- KNSTRN (kinetochore localized astrin (SPAG5) binding protein)
- LAMC3 (laminin subunit gamma 3)
- LHPP (phospholysine phosphohistidine inorganic pyrophosphate phosphatase)
- LIPH (lipase H)
- LPIN3 (lipin 3)
- LRRD1 (leucine rich repeats and death domain containing 1)
- LYZ (lysozyme)
- MAGI3 (membrane associated guanylate kinase, WW and PDZ domain containing 3)
- ME2 (malic enzyme 2)
- MED17 (mediator complex subunit 17)
- MED29 (mediator complex subunit 29)
- MMS22L (MMS22 like, DNA repair protein)
- MPZL3 (myelin protein zero like 3)
- MRM3 (mitochondrial rRNA methyltransferase 3)
- MTHFD1 (methylenetetrahydrofolate dehydrogenase, cyclohydrolase and formyltetrahydrofolate synthetase 1)
- MYDGF (myeloid derived growth factor)
- NME1-NME2 (NME1-NME2 readthrough)
- NR2F6 (nuclear receptor subfamily 2 group F member 6)
- ORC6 (origin recognition complex subunit 6)
- PAK2 (p21 (RAC1) activated kinase 2)
- PLEKHG2 (pleckstrin homology and RhoGEF domain containing G2)
- PON1 (paraoxonase 1)
- PPM1K (protein phosphatase, Mg2+/Mn2+ dependent 1K)
- PRND (prion like protein doppel)
- PRPS1 (phosphoribosyl pyrophosphate synthetase 1)
- PRXL2C (peroxiredoxin like 2C)
- QPCT (glutaminyl-peptide cyclotransferase)
- QPCTL (glutaminyl-peptide cyclotransferase like)
- RASSF9 (Ras association domain family member 9)
- RBM43 (RNA binding motif protein 43)
- RHNO1 (RAD9-HUS1-RAD1 interacting nuclear orphan 1)
- RHPN2 (rhophilin Rho GTPase binding protein 2)
- RNF11 (ring finger protein 11)
- RPL7L1 (ribosomal protein L7 like 1)
- SHOC2 (SHOC2 leucine rich repeat scaffold protein)
- SLC30A4 (solute carrier family 30 member 4)
- SMTNL2 (smoothelin like 2)
- SRSF7 (serine and arginine rich splicing factor 7)
- STK32A (serine/threonine kinase 32A)
- SYNJ2BP (synaptojanin 2 binding protein)
- TBX20 (T-box transcription factor 20)
- TERF2 (telomeric repeat binding factor 2)
- TGIF1 (TGFB induced factor homeobox 1)
- TMEM170A (transmembrane protein 170A)
- TMEM65 (transmembrane protein 65)
- TNPO1 (transportin 1)
- TRIM45 (tripartite motif containing 45)
- TRIM65 (tripartite motif containing 65)
- TRNP1 (TMF1 regulated nuclear protein 1)
- TRPV1 (transient receptor potential cation channel subfamily V member 1)
- TSPEAR-AS2 (TSPEAR antisense RNA 2)
- TTC39C (tetratricopeptide repeat domain 39C)
- TUFT1 (tuftelin 1)
- UGDH (UDP-glucose 6-dehydrogenase)
- UQCR11 (ubiquinol-cytochrome c reductase, complex III subunit XI)
- VPS53 (VPS53 subunit of GARP complex)
- WT1 (WT1 transcription factor)
- ZNF555 (zinc finger protein 555)
- ZNF573 (zinc finger protein 573)
- ZNF641 (zinc finger protein 641)
- ZNF844 (zinc finger protein 844)
